Pathway figure: Schematic representation of the D-alanine metabolic pathway in bacteria
Paper: A D-Alanine auxotrophic live vaccine is effective against lethal infection caused by Staphylococcus aureus. Miriam Moscoso, et al. Virulence. 2018;9(1):604-620. PMC5955480, F1
Candidate Homo sapiens genes, from OCR of the figure and alias matching: SLC6A3

Caption: Schematic representation of the D-alanine metabolic pathway in bacteria. The primary route of D-alanine biosynthesis in bacteria is via the reversible interconversion from L-alanine to D-alanine, a reaction catalyzed by alanine racemase (Alr; EC 5.1.1.1). Several Gram-positive bacteria can also favor the synthesis of D-alanine by using the D-amino acid transaminase (Dat; EC 2.6.1.21) to catalyze the interconversion reaction of D-alanine and 2-oxoglutarate to pyruvate and D-glutamate. D-alanine is incorporated into peptidoglycan as a D-alanyl–D-alanine dipeptide, where it is involved in cross-linking of adjacent peptidoglycan strands. In S. aureus and many other Gram-positive bacteria, D-alanine esters decorate the teichoic and lipoteichoic acids of the cell wall.
